Target: DNAI4
Organism: Homo sapiens
Identifier: Q5VTH9
Protein name: Dynein axonemal intermediate chain 4

Regulation collected from pathway and interaction resources:
1. AR (Androgen receptor) regulates transcription of DNAI4 [HTRIdb; PMID 20610535]

Intercellular roles and location: intracellular